Target: CDC45
Organism: Homo sapiens
Identifier: O75419
Protein name: Cell division control protein 45 homolog

Regulation collected from pathway and interaction resources:
- CDK4 (Cyclin-dependent kinase 4) acts on CDC45 [HPRD, PhosphoPoint; PMID 15232106]
- DTD1 (D-aminoacyl-tRNA deacylase 1) activates CDC45 [SIGNOR; PMID 25258324]
- TOPBP1 (DNA topoisomerase 2-binding protein 1) activates CDC45 [SPIKE; PMID 17887956]
- Signalling regulators without a cited paper, each activates CDC45: ATRIP [Wang]
- AR (Androgen receptor) regulates transcription of CDC45 [HTRIdb; PMID 20610535]
- CEBPB (CCAAT/enhancer-binding protein beta) induces transcription of CDC45 [ExTRI, NTNU.Curated; PMID 22722334]
- E2F1 (Transcription factor E2F1) induces transcription of CDC45 [ARACNe-GTEx, RegNetwork, TFactS, TRED, DoRothEA confidence A; PMID 10692433]
- FOXP3 (Forkhead box protein P3) regulates transcription of CDC45 [HTRIdb; PMID 20554955]
- Transcription factors without a cited paper, each regulates transcription of CDC45: E2F4 [ENCODE-proximal, PAZAR, ReMap, RegNetwork, TRED, DoRothEA confidence A]
- Binding partners, no direction known: CDKN1A [HPRD, Lit-BM-17, SPIKE; PMID 15232106, 25241761, 16189514]; CDKN2A [HPRD, Lit-BM-17, SPIKE; PMID 15232106, 17145710]; CDKN2A [HPRD, Lit-BM-17, SPIKE; PMID 15232106, 17145710]; CEP55 [HuRI, IntAct; PMID 25416956, 31515488, 32296183]; CLSPN [HINT, IntAct, Wang; PMID 21478680, 23910567, 33961781]; GINS4 [DIP, HINT; PMID 19805216, 22374673, 32453425, 33961781, 34694004, 34700328, 37506699]; MCM10 [HPRD, Lit-BM-17, SPIKE; PMID 15232106, 16189514]; MCM2 [DIP, HINT, Wang; PMID 19805216, 26167883, 22374673, 32453425, 34694004, 34700328, 37506699]; MCM3 [HPRD, SPIKE, Wang; PMID 12614612, 16189514]; MCM5 [HINT, Wang; PMID 32453425, 34694004, 34700328, 37506699]; MCM6 [DIP, HINT, Wang; PMID 19805216]; MCM7 [BioGRID, HINT, HPRD, SPIKE, Wang; PMID 10518787, 12614612, 16189514]; ORC3 [HPRD, Lit-BM-17, SPIKE; PMID 15232106]; ORC5 [HPRD, Lit-BM-17, SPIKE; PMID 15232106, 17145710]

Intercellular roles and location: intracellular